SUC1 regulon
Candida albicans SC5314, YEASTRACT+

Systematic name: CR_09210W_A
Product: transcription factor
Targets: 75 genes: 0 with DNA binding evidence, 75 with expression evidence, 0 with both
Sign: positive means that the factor raises the gene's expression

Microarray analysis - WT vs TF Deletion (indirect evidence; PMID 22359502). Strain DAY185. Condition: Grown from overnight YPD cultures and inoculated into 50 ml Spider medium at OD 0.2 for 8 hours at 37°C with 220-rpm agitation. Transcription factor gene deletion. Genes negatively regulated (8):
ALS4, CSA1, MET10, PGA7, TPK2, TRR1, ZRT101, ZRT2

Microarray analysis - wt vs TF mutant (indirect evidence; PMID 22359502). Strain SC5314. Condition: Spider medium. Genes negatively regulated (2):
AOX2, PGA19

Microarray analysis - wt vs TF mutant (indirect evidence; PMID 22359502). Strain SC5314. Condition: Spider medium. Genes positively regulated (20):
C4_01340W_A, CR_08260C_A, HWP2, HYR1, HYR3, IFF3, IFF5, PGA10, PGA11, PGA12, PGA16, PGA22, PGA25, PGA31, PGA39, PGA42, PGA49, QDR1, SAP5, SAP6

Microarray analysis - WT vs TF Deletion (indirect evidence; PMID 22359502). Strain DAY185. Condition: Grown from overnight YPD cultures and inoculated into 50 ml Spider medium at OD 0.2 for 8 hours at 37°C with 220-rpm agitation. Transcription factor gene deletion. Genes positively regulated (45):
ADH5, ALS3, C1_08350C_A, C1_11320C_A, C6_02200C_A, C7_04320W_A, CDR1, CRH11, DAK2, DFG5, ECE1, ECM33, ECM331, ERG1, ERG11, EXG2, FGR23, GCA2, HSP90, HWP1, KIP4, MDR1, PGA13, PGA23, PGA28,
PGA30, PGA32, PGA34, PGA4, PGA41, PGA45, PGA46, PGA60, PHR1, RBT1, SAP3, SAP4, SGA1, SMF3, SOD5, SSR1, UGP1, UME6, ZFU2, ZSF1
